Intertwining Threshold Settings, Biological Data and Database Knowledge to Optimize the Selection of Differentially Expressed Genes from Microarray
Intertwining Threshold Settings, Biological Data and Database Knowledge to Optimize the Selection of Differentially Expressed Genes from Microarray. Paul Chuchana, et al. PLoS One. 2010;5(10):e13518. PMC2958130, Figure 5

Graphical representation of the metabolic pathway LXR/RXR activation exhibited as the main metabolic pathway by the data base according to the best EV value selection. The Toll-like receptor signalling pathway enables the production of cytokines with activation of NF-kappaB.

Automatic matches of the figure's words to Homo sapiens gene names (unchecked): LBP, TLR4, CD14, LY96, TRAF6, ICAM1, VCAM1, MMP9
